Pathway figure: Genistein modulates a critical TGFB signaling pathway in human prostate cancer
Paper: Genistein inhibits human prostate cancer cell detachment, invasion, and metastasis. Janet M Pavese, et al. Am J Clin Nutr. 2014 Jul;100(1):431S-436S. PMC4144112, F1
Possible Homo sapiens genes, matched automatically to the figure's text: ENG, SMAD1, SMAD3, MAPKAPK2, MICE

Caption: Genistein modulates a critical TGF-β signaling pathway in human prostate cancer. A schematic of this signaling network and relevant phenotypes associated with genistein treatment in both mice and men is shown. ALK, activin receptor–like kinase; ENG, endoglin; FAK, focal adhesion kinase; HSP27, heat shock protein 27; MAPKAPK2, mitogen-activated protein kinase–activated protein kinase 2; MEK4, mitogen-activated protein kinase kinase 4; MMP-2, matrix metalloproteinase 2; PCa, prostate cancer; p38 MAP, p38 mitogen-activated protein; RI, TGFb receptor type I ; RII, TGFb receptor type II; TGFβ, transforming growth factor β.
